D-2-hydroxyacid dehydrogenase (NAD(+))
Rhea reaction RHEA:10052

Enzyme classification: EC 1.1.1.345, D-2-hydroxyacid dehydrogenase (NAD(+))
Equation: (2R)-hydroxy-4-methylpentanoate + NAD(+) = 4-methyl-2-oxopentanoate + NADH + H(+)
Left side:
- (2R)-hydroxy-4-methylpentanoate [(R)-2-hydroxy-4-methylpentanoate]: CHEBI:55535; formula C6H11O3, charge -1; SMILES CC(C)C[C@@H](O)C(=O)[O-]
- NAD(+) [NAD(1−)]: CHEBI:57540; formula C21H26N7O14P2, charge -1; SMILES NC(=O)c1ccc[n+]([C@@H]2O[C@H](COP(=O)([O-])OP(=O)([O-])OC[C@H]3O[C@@H](n4cnc5c(N)ncnc54)[C@H](O)[C@@H]3O)[C@@H](O)[C@H]2O)c1
Right side:
- 4-methyl-2-oxopentanoate: CHEBI:17865; formula C6H9O3, charge -1; SMILES CC(C)CC(=O)C(=O)[O-]
- NADH [NADH(2−)]: CHEBI:57945; formula C21H27N7O14P2, charge -2; SMILES NC(=O)C1=CN([C@@H]2O[C@H](COP(=O)([O-])OP(=O)([O-])OC[C@H]3O[C@@H](n4cnc5c(N)ncnc54)[C@H](O)[C@@H]3O)[C@@H](O)[C@H]2O)C=CC1
- H(+) [hydron]: CHEBI:15378; formula H, charge 1; SMILES [H+]
Reaction SMILES (left to right): CC(C)C[C@@H](O)C(=O)[O-].NC(=O)C1=CC=C[N+]([C@@H]2O[C@H](COP(=O)([O-])OP(=O)([O-])OC[C@H]3O[C@@H](N4C=NC5=C4N=CN=C5N)[C@H](O)[C@@H]3O)[C@@H](O)[C@H]2O)=C1>>CC(C)CC(=O)C(=O)[O-].NC(=O)C1=CN([C@@H]2O[C@H](COP(=O)([O-])OP(=O)([O-])OC[C@H]3O[C@@H](N4C=NC5=C4N=CN=C5N)[C@H](O)[C@@H]3O)[C@@H](O)[C@H]2O)C=CC1.[H+]
Status: approved, chemically balanced.
Gene Ontology function: GO:0140175 (2R)-2-hydroxyacid dehydrogenase (NAD+) activity
Cross-references: MetaCyc RXN-16245
Specific form of: a (2R)-2-hydroxycarboxylate + NAD(+) = a 2-oxocarboxylate + NADH + H(+) (RHEA:35643)

Enzymes curated in Swiss-Prot (2 proteins, 2 organisms):
- Clostridioides difficile (Peptoclostridium difficile): ldhA, D-2-hydroxyacid dehydrogenase (NAD(+)) (Q5U922; physiological direction right-to-left; experimental; PMID:16957230)
- Lacticaseibacillus paracasei (Lactobacillus paracasei): D-2-hydroxyacid dehydrogenase (NAD+) (P17584; experimental)

Literature: PMID:11120357
